Text mining of the figure suggests these Homo sapiens genes: RNF7, USP33, USP19, USP8, MKRN1, USP16, TRIM66, USP2, SPOP, CUL3, USP4, CUL4B, USP10, TRIM26, CUL2, ZNRF3, USP7, OVOL2, ITCH, USP3, RNF43, FBXW7, MDM2, UBE2T, TRIM21, TRIM37, MLF2

Caption: Ubiquitin-mediated regulation of key signaling pathways in tumor cells. Ubiquitin ligases and deubiquitinases have pivotal roles in modulating the activation or inhibition of TGF-β, NF-κβ, WNT, PI3K/AKT, JAK/STAT, and P53 signaling pathways in tumor cells. These pathways, in turn, influence the malignant behavior of tumors. Notably, the activation of some signaling pathways can also lead to the activation of downstream ubiquitin ligases, further impacting tumor progression. TGF-β: deubiquitinases ubiquitin-specific protease 16 (USP16), USP33, USP8, USP19, and the makorin ring finger protein 1 (MKRN1) activate the TGF-β signaling pathway. The activation of TGF-β further activates ring finger protein 12 (RNF12). These events collectively contribute to the malignant behavior of tumors. Conversely, USP2 inhibits TGF-β signaling, suppressing tumor growth. NF-κβ: USP10 and cullin-3/ speckle-type POZ protein (CUL3/SPOP) activate the NF-κβ signaling pathway, promoting tumor formation. NF-κβ activation also upregulates CUL4B, further driving tumor growth. WNT: USP7, USP5, and zinc and ring finger 3 (ZNRF3), tripartite motif containing 26 (TRIM26) activate the WNT pathway, promoting tumorigenesis. Conversely, USP10 and recombinant F-box and WD repeat domain containing protein 7 (FBXW7) inhibit tumorigenesis by suppressing the WNT pathway. PI3K/AKT: RNF43 and USP3 activate the PI3K/AKT pathway, promoting tumorigenesis. Conversely, CUL2 and USP10 inhibit PI3K/AKT, suppressing tumorigenesis. Activated PI3K/AKT can further activate ubiquitin ligase Itch, contributing to tumorigenesis. JAK/STAT: RNF7, TRIM66, and HERC5 activate the JAK/STAT pathway, promoting tumorigenesis. USP17 and USP4 inhibit the JAK/STAT pathway, suppressing tumorigenesis. p53: TRIM21 activates the p53 pathway, while growth arrest and DNA-damage-inducible gene 34 (GADD34) competitively binds to mousedouble minute 2 (MDM2) to promote p53 expression. These events collectively inhibit tumorigenesis. TRIM37 and ubiquitin-conjugating enzyme E2T (UBE2T) inhibit p53 expression, while myeloid leukemia factor 2 (MLF2) inhibits the binding of USP7 to p53, further promoting tumorigenesis. Additionally, p53 interacts with MDM2, which in turn promotes the expression of OVO-like zinc finger 2 (OVOL2) and inhibits tumorigenesis
Paper: Ubiquitination in osteosarcoma: unveiling the impact on cell biology and therapeutic strategies. Jianlin Shen, et al. Cancer Biol Med. 2024 Oct 15;21(10). PMC11523277, F2
Pathway figure: Ubiquitin-mediated regulation of key signaling pathways in tumor cells
